How SGOC metabolism creates a vulnerability in NEPC
Serine and Methionine Metabolism: Vulnerabilities in Lethal Prostate Cancer. Xia Gao, et al. Cancer Cell. ;35(3):339-341. PMC6425948, F1

Downregulation of protein kinase C (PKC)λ/ι in neuroendocrine prostate cancer (NEPC) leads to rewiring of the serine, glycine, one-carbon (SGOC) metabolic network through an mTORC1/ATF4-dependent pathway. The upregulation of de novo serine biosynthesis results in increased intracellular S-Adenosylmethionine (SAM) levels that alters DNA methylation status and supports the development of NEPC. PC-Adeno (Prostate adenocarcinoma); DNMTs (DNA methyltransferases); PHGDH (phosphoglycerate dehydrogenase); PSAT1 (phosphoserine aminotransferase 1); Ser (serine).
